# ArsR - Desulfovibrionales

Organism: Desulfovibrionales
Source: RegPrecise 3
Regulator type: Transcription factor
Regulation mode: repressor
Genomes: Desulfovibrio desulfuricans G20 (5 genes); Desulfovibrio vulgaris Hildenborough (3 genes); Desulfovibrio vulgaris str. Miyazaki F (1 genes); Desulfovibrio piger ATCC 29098 (2 genes); Desulfohalobium retbaense DSM 5692 (3 genes); Desulfomicrobium baculatum DSM 4028 (4 genes); Desulfovibrio salexigens DSM 2638 (4 genes); Desulfovibrio magneticus RS-1 (7 genes)
Most common sites: ATTTGGCTGAATCGCCAAAT, ATTTGGCGAAAAAGCCAAAT, ATTTGGCGAATCAGCCAAAC, GCTTGGCCTAATTGCCAAAT, ATTTGTCTATTTTGCCAAAT, ATTTTGCCAAATAATCAAGT

Regulated gene orthologs, most conserved first:
- arsR (ArsR family transcriptional regulator): 8 of 8 genomes (Dde_3721, DVU1645, DvMF_2281, DESPIG_02964, Dret_1784, Dbac_1906, Desal_3295, DMR_37390)
- arsC (Arsenate reductase (EC 1.20.4.1)): 2 of 8 genomes (DVU1646, Desal_2313)
- Desal_3293 (hypothetical protein): 2 of 8 genomes (Desal_3293, DMR_37400)

Biological process: Arsenic resistance
Effector: Arsenate
Regulator family: ArsR
